Complex: Taste receptor (Tas1r1, Tas1r3)
Organism: Mus musculus
Source: CORUM 5.0

Subunits:
1. Tas1r1
2. Tas1r3